Pathway figure: Statistically significant signaling pathway networks between JU and vehicle groups
Paper: A partial pathway- and network-based transformation reveals the synergistic mechanism of JA and UA against cerebral ischemia-reperfusion injury. Shanshan Guo, et al. Protein Cell. 2014 Nov;5(11):873-877. PMC4225461, F1
Possible Homo sapiens genes, matched automatically to the figure's text: HCST, CEACAM1, SPRED1, ANGPTL3, RND3, FOSB, ITGA9, AGTR2, PODXL, RORC, ATF3, CGA, DUSP4, AMH, MT-CYB, DNAJC2, SERPINB2, PSMC3, RNASEL, CFSS, ANXA3, TP53, PTGFR, APH1B, CCNG1, APBA3, PSENEN, CP, DAXX, WRNIP1
Possible Mus musculus genes, matched automatically to the figure's text: Hcst, Ceacam1, Spred1, Angptl3, Rnd3, Fosb, Itga9, Sh1, Agtr2, Podxl, Rorc, Atf3, Cga, Cor, Dusp4, Amh, mt-Cytb, Dnajc2, Serpinb2, Psmc3, Slco1a1, Rnasel, Anxa3, Ptgfr, Aph1b, Ccng1, Apba3, Psenen, Cp, Daxx, Wrnip1

Caption: Statistically significant signaling pathway networks between JU and vehicle groups. Statistically significant signaling pathway networks involving the differentially expressed genes between JU and vehicle groups. (A) Network 1; (B) Network 2; (C) Network 3; (D) Network 4. The red node denotes an up-regulated gene, and the green node denotes a down-regulated gene. The intensity of colours indicates the degree of up-regulation or down-regulation
